Class: G protein-coupled receptor

Ligands:
Endogenous: 2-arachidonoylglycerol (agonist, full agonist; pKi 6.3-7.2; rat; PMID 7605349, 9721036)
Endogenous: anandamide (agonist, partial agonist; pKi 6.3-7.0; human; PMID 7565624, 8819477)
Approved drug: Δ9-tetrahydrocannabinol (agonist, partial agonist; pKi 7.3-7.4; human; PMID 7565624, 8819477)
Approved drug: nabilone (agonist, non-selective; pKi 8.4; human; PMID 21885167)
Approved drug: cannabidiol (allosteric modulator, negative; human; PMID 26218440)
Approved drug: rimonabant (antagonist, selective; pKi 7.9-8.7; human; PMID 7565624, 8819477, 9435190, 8070571, 12663689)
R-(+)-methanandamide (agonist, selective; pKi 7.7; rat; PMID 8893848)
AB-5'F-BUTINACA (agonist, full agonist; pEC50 7.7; human; PMID 40382747)
ADB-5'F-BUTINACA (agonist; pEC50 7.8; human; PMID 40382747)
ADB-5'F-BUTINACA (agonist; pEC50 7.5; human; PMID 37903509)
ADB-5'F-BUTINACA (agonist; pEC50 7.7; human; PMID 37903509)
ADB-BUTINACA (agonist; pEC50 8.1; human; PMID 35308023)
ADB-BUTINACA (agonist; pEC50 7.7; human; PMID 40382747)
AM11542 (agonist; pKi 10.0; human; PMID 28678776)
AM1710 (agonist; pKi 6.4; rat; PMID 18038967)
AM2201 (agonist; pKi 9.0; rat)
AM2201 (agonist; pEC50 7.4; human; PMID 25921407)
AM7499 (agonist; pKi 8.6; rat; PMID 27367336)
AM841 (agonist; pKi 8.9; human; PMID 28678776)
AZD1940 (agonist; pKi 7.9; human; PMID 30583970)
BAY-593074 (agonist, partial agonist; pKi 7.3; human; PMID 15140913)
BAY-593074 (agonist, partial agonist; pKi 7.3; rat; PMID 15140913)
BMS-202 (agonist; pIC50 7.0; human; PMID 25921407)
CB-13 (agonist, non-selective; pKi 7.5; human; PMID 22284817)
CP55940 (agonist, full agonist; pKi 8.3-9.2; human; PMID 7565624, 8819477, 10188977)
HU-210 (agonist, full agonist; pKi 9.1-10.2; human; PMID 7565624, 8819477)
JWH-018 (agonist, full agonist; pKi 8.0; human; PMID 10525107)
MDMB-Fubinaca (agonist; pKi 10.0; human; PMID 29963207)
MDMB-Fubinaca (agonist; pKi 7.1; human; PMID 40044849)
MRI-1867 (agonist, inverse agonist, selective; pKi 8.6; human; PMID 27525312)
O-1812 (agonist, full agonist, selective; pKi 8.5; rat; PMID 11181068)
Sch.336 (agonist, inverse agonist; pEC50 6.7; human; PMID 16258021)
Sch.336 (agonist, inverse agonist; pKi 6.0; human; PMID 15664857)
VIP36 (agonist; pKi 7.7; human; PMID 40044849)
WIN55212-2 (agonist, full agonist; pKi 6.9-8.7; human; PMID 7565624, 8819477, 8679694)
[3H]CP55940 (agonist, full agonist; pKd 8.5-9.4; human; PMID 7775459, 8819477, 8526880, 1718258, 1331766, 8636122)
[3H]HU-243 (agonist, full agonist; pKd 10.4; rat; PMID 1317925)
[3H]WIN55212-2 (agonist, full agonist; pKd 7.8-7.9; human; PMID 8622639, 9422383)
arachidonyl-2-chloroethylamide (agonist, full agonist, selective; pKi 8.9; rat; PMID 10336536)
arachidonylcyclopropylamide (agonist, full agonist, selective; pKi 8.7; rat; PMID 10336536)
cannabinol (agonist, partial agonist; pKi 6.0-6.5; human; PMID 7565624, 8819477)
lenabasum (agonist, non-selective; pKi 7.5; human; PMID 23865723, 9379442)
levonantradol (agonist; pKi 8.5; rat; PMID 23865723)
monlunabant (agonist, inverse agonist; pIC50 10.7; human; PMID 34151207)
monlunabant (agonist, inverse agonist; pKi 9.5; human; PMID 34151207)
monlunabant (agonist, inverse agonist; pIC50 8.2; human; PMID 34151207)
olorinab (agonist; pEC50 5.0; human; PMID 29259753)
olorinab (agonist; pEC50 5.0; rat; PMID 29259753)
GAT100 (allosteric modulator, negative; pEC50 7.7; human; PMID 26529344)
GAT100 (allosteric modulator, negative; pEC50 6.4; human; PMID 27046127)
GAT211 (allosteric modulator, positive; human; PMID 28103441)
Org27569 (allosteric modulator, positive; pEC50 6.8; human; PMID 22571451)
ZCZ011 (allosteric modulator, positive; pEC50 6.9; mouse; PMID 26052038)
ZCZ011 (allosteric modulator, positive; pEC50 6.3; mouse; PMID 26052038)
pepcan-12 (allosteric modulator, negative, selective; pKB 8.1-8.3; human; PMID 22952224)
AM251 (antagonist, selective; pKi 8.1; rat; PMID 10052983)
AM281 (antagonist, selective; pKi 7.9; rat; PMID 11741201)
AM6538 (antagonist, selective; pKi 8.3; human; PMID 27768894)
AM6545 (antagonist, selective; pKi 8.5; human; PMID 25535367)
JD5037 (antagonist, selective; pKi 9.5; human; PMID 22841573)
LY320135 (antagonist, selective; pKi 6.9; human; PMID 9435190)
NESS0327 (antagonist; pKi 8.3; human; PMID 18512901)
PF-514273 (antagonist; pKi 9.1; human; PMID 19351113)
TM38837 (antagonist, selective; pIC50 8.1; human; PMID 20652930, 38043690)
TM38837 (antagonist, inverse agonist; pIC50 7.6; human; PMID 38043690)
TM39875 (antagonist; pIC50 8.3; human; PMID 38043690)
TM39875 (antagonist, inverse agonist; pIC50 7.3; human; PMID 38043690)
VCE-004.3 (antagonist; pKi 5.6; human; PMID 30033591)
[123I]AM251 (antagonist; pKd 9.6; mouse; PMID 9335234)
[3H]rimonabant (antagonist; pKd 8.9-10.0; rat; PMID 8614277, 8733746, 8978752, 8987831, 8981483, 9316881, 9536023)
compound 70 [PMID: 26161824] (antagonist, selective; pKi 8.1; human; PMID 26161824)
ibipinabant (antagonist, selective; pKi 8.1; human; PMID 14736243)
otenabant (antagonist, inverse agonist; pKi 8.6; rat; PMID 19102698)
otenabant (antagonist, inverse agonist, selective; pKi 9.1; human; PMID 19102698)
selonabant (antagonist; pKi 8.6; human)
surinabant (antagonist, selective; pKi 8.5; human; PMID 15131245)
taranabant (antagonist, inverse agonist, selective; pKi 9.5; human; PMID 19520572)
nimacimab (antibody, antagonist; pIC50 7.2; human)
nimacimab (antibody, antagonist; pKB 7.5; human)

Target: CB1 receptor
Family: Cannabinoid receptors
Genes: human CNR1; mouse Cnr1; rat Cnr1